Theophylline
Canis lupus familiaris, Comparative Toxicogenomics Database, MeSH D013806

Effects on cell and tissue processes:
- Cimetidine inhibits the reaction [[Clonidine co-treated with Theophylline] results in increased lipid catabolic process], in Adipocytes (PMID 7224722)
- [Clonidine co-treated with Theophylline] results in increased lipid catabolic process, in Adipocytes (PMID 7224722)
- [Epinephrine co-treated with Theophylline] results in increased lipid catabolic process, in Adipose Tissue (PMID 175376)
- Theophylline results in increased lipid catabolic process, in Adipose Tissue (PMID 175376, 6284627)
- Theophylline results in increased lipid catabolic process, in Blood (PMID 175376)
- Amiloride inhibits the reaction [Theophylline results in increased monoatomic ion transport], in Kidney, Epithelial Cells, Cell Line (PMID 14580365)
- Theophylline results in increased monoatomic ion transport, in Kidney, Epithelial Cells, Cell Line (PMID 14580365)
- Theophylline inhibits the reaction [Adenosine results in decreased regulation of blood pressure], in Blood Vessels (PMID 230983)
- Theophylline inhibits the reaction [Adenosine results in decreased regulation of heart rate], in Heart (PMID 230983)
- Theophylline results in increased regulation of heart rate, in Heart (PMID 3233049)
- Theophylline inhibits the reaction [Contrast Media results in increased vasoconstriction], in Kidney (PMID 2240059)
- Theophylline inhibits the reaction [Adenosine results in increased vasodilation], in Muscles, Blood Vessels (PMID 7377365)
